CALM3 (Homo sapiens): relations recorded in Comparative Toxicogenomics Database
Gene-to-gene relations here were derived automatically, often by joining two papers through a shared chemical. They need not mean that one gene acts on the other.

CALM3 has its expression controlled by PPARA [PMID 19710929].
CALM3 is affected by 2,2',4,4'-Tetrabromodiphenyl ether [PMID 19095052]; 4,4'-sulfonyldiphenol [PMID 31601247]; Copper [PMID 30911355]; Delta(9)-tetrahydrocannabinol [PMID 18454173]; Enterolactone [PMID 19167446]; Glyphosate [PMID 31295307]; Mercury [PMID 16823088]; N(alpha)-methyl-L-tryptophan [PMID 31054353]; N-methyl-4-phenylpyridinium [PMID 12710931]; Selenium [PMID 19244175]; Vitamin E [PMID 19244175]; acetylsalicylic acid [PMID 11906190]; arsenite(3-) [PMID 23974009]; benzo[a]pyrene [PMID 27901495]; benzo[a]pyrene diol epoxide I [PMID 19150397]; bisphenol A [PMID 30903817]; calcium dichloride [PMID 28003368]; chelator [PMID 30911355]; chloropicrin [PMID 26352163, 28476498]; cobalt dichloride [PMID 19320972, 19376846]; coumestrol [PMID 19167446]; cyclosporin A [PMID 20106945]; deguelin [PMID 33512557]; doxorubicin [PMID 29803840]; ivermectin [PMID 32959892].
CALM3 is affected by methotrexate [PMID 21678067]; nickel atom [PMID 25583101]; ozone [PMID 35430440]; pirinixic acid [PMID 19710929]; ribonucleotide; rotenone [PMID 33512557]; sarin [PMID 19522546]; sodium arsenite [PMID 34032870]; sulindac [PMID 11906190]; thimerosal [PMID 27188386]; tunicamycin [PMID 17127020, 22378314]; valproic acid [PMID 19101580, 23179753, 25979313].
CALM3 is in a complex with UBE3B.